# N-acetylglucosamine kinase
EC 2.7.1.59
Class: Transferases > Transferring phosphorus-containing groups > Phosphotransferases with an alcohol group as acceptor
Systematic name: ATP:N-acetyl-D-glucosamine 6-phosphotransferase
Also called: acetylglucosamine kinase (phosphorylating); ATP:2-acetylamino-2-deoxy-D-glucose 6-phosphotransferase; 2-acetylamino-2-deoxy-D-glucose kinase; acetylaminodeoxyglucokinase

## Reaction
ATP + N-acetyl-D-glucosamine = ADP + N-acetyl-D-glucosamine 6-phosphate

## Reactions in KEGG
ATP + N-Acetyl-D-glucosamine <=> ADP + N-Acetyl-D-glucosamine 6-phosphate (R01201)

## Substrates
ATP; N-acetyl-D-glucosamine

## Products
ADP; N-acetyl-D-glucosamine 6-phosphate

## Pathways
Amino sugar and nucleotide sugar metabolism (map00520)
Metabolic pathways (map01100)

## Comment
The bacterial enzyme also acts on D-glucose.

## Orthologs
N-acetylglucosamine kinase (NAGK, K00884): human NAGK; Arabidopsis AT1G30540
N-acetylmuramate/N-acetylglucosamine kinase (murK, K28208)
N-acetylglucosamine kinase (nagK, K28207): E. coli nagK

## History
EC 2.7.1.59 created 1972

## References
Asensio C and Ruiz-Amil M. N-Acetyl-D-glucosamine kinase. II. Escherichia coli. Methods Enzymol 9:421-425 (1966)
Barkulis SS. N-Acetyl-D-glucosamine kinase. I. Streptococcus pyrogenes. Methods Enzymol 9:415-420 (1966)
Datta A. Studies on hog spleen N-acetylglucosamine kinase. I. Purification and properties of N-acetylglucosamine kinase. Biochim Biophys Acta 220:51-60 (1970) PMID:4319609
